Pathway: Novobiocin biosynthesis
KEGG reference pathway map00401
Class: Metabolism > Biosynthesis of other secondary metabolites

Reactions:
L-Tyrosine <=> 3-(4-Hydroxyphenyl)pyruvate. Reaction R00734: L-Tyrosine + 2-Oxoglutarate <=> 3-(4-Hydroxyphenyl)pyruvate + L-Glutamate [EC 2.6.1.1, 2.6.1.5, 2.6.1.57, 2.6.1.9]. Catalysed by aspartate aminotransferase (aspB, K00812); aspartate aminotransferase (aspC, K00813); tyrosine aminotransferase (TAT, K00815); histidinol-phosphate aminotransferase (hisC, K00817); aromatic-amino-acid transaminase (tyrB, K00832); aromatic amino acid aminotransferase I / 2-aminoadipate transaminase (ARO8, K00838); aspartate aminotransferase (yhdR, K11358). Genes: human TAT; budding yeast HIS5, ARO8; Arabidopsis TAT3, AT4G23590, AT4G28410, AT4G28420, AT5G36160, TAT7, HISN6B, HPA1; E. coli aspC, hisC, tyrB.
3-(4-Hydroxyphenyl)pyruvate => 3-Dimethylallyl-4-hydroxyphenylpyruvate. Reaction R06757: 3-(4-Hydroxyphenyl)pyruvate + Dimethylallyl diphosphate <=> 3-Dimethylallyl-4-hydroxyphenylpyruvate + Diphosphate [EC 2.5.1.111]. Catalysed by 4-hydroxyphenylpyruvate 3-dimethylallyltransferase (novQ, cloQ, K12707).
3-Dimethylallyl-4-hydroxyphenylpyruvate => 3-Dimethylallyl-4-hydroxymandelic acid. Reaction R06758: 3-Dimethylallyl-4-hydroxyphenylpyruvate + Oxygen <=> 3-Dimethylallyl-4-hydroxymandelic acid + CO2 [EC 1.13.11.83]. Catalysed by 4-hydroxy-3-prenylphenylpyruvate oxygenase / 4-hydroxy-3-prenylbenzoate synthase (novR, cloR, K12708).
3-Dimethylallyl-4-hydroxymandelic acid => 3-Dimethylallyl-4-hydroxybenzoate. Reaction R06759: 3-Dimethylallyl-4-hydroxymandelic acid + Oxygen <=> 3-Dimethylallyl-4-hydroxybenzoate + CO2 + H2O [EC 1.13.12.23]. Catalysed by 4-hydroxy-3-prenylphenylpyruvate oxygenase / 4-hydroxy-3-prenylbenzoate synthase (novR, cloR, K12708).
3-Dimethylallyl-4-hydroxybenzoate + 3-Amino-4,7-dihydroxy-8-chlorocoumarin => Chlorobiocic acid. Reaction R06776: 3-Amino-4,7-dihydroxy-8-chlorocoumarin + 3-Dimethylallyl-4-hydroxybenzoate <=> Chlorobiocic acid. Catalysed by 8-demethylnovobiocic acid synthase (novL, cloL, K12709).
Chlorobiocic acid + dTDP-5-dimethyl-L-lyxose => Novclobiocin 105. Reaction R06773: Chlorobiocic acid + dTDP-5-dimethyl-L-lyxose <=> Novclobiocin 105 + dTDP. Catalysed by L-demethylnoviosyl transferase (novM, cloM, K12711).
Novclobiocin 105 => Novclobiocin 104. Reaction R06774: Novclobiocin 105 + S-Adenosyl-L-methionine <=> Novclobiocin 104 + S-Adenosyl-L-homocysteine. Catalysed by demethyldecarbamoylnovobiocin O-methyltransferase (novP, cloP, K12712).
Pyrrole-2-carbonyl-[pcp] + Novclobiocin 104 => Clorobiocin. Reaction R06775: Novclobiocin 104 + Pyrrole-2-carbonyl-[pcp] <=> Clorobiocin. Catalysed by clorobiocin/coumermycin A biosynthesis protein CloN6/CouN6 (cloN6, couN6, K12722); clorobiocin/coumermycin A biosynthesis protein CloN7/CouN7 (cloN7, couN7, K12724).
3-Dimethylallyl-4-hydroxybenzoate + 3-Amino-4,7-dihydroxycoumarin => 8-Demethylnovobiocic acid. Reaction R10453: ATP + 3-Dimethylallyl-4-hydroxybenzoate + 3-Amino-4,7-dihydroxycoumarin <=> AMP + Diphosphate + 8-Demethylnovobiocic acid [EC 6.3.1.15]. Catalysed by 8-demethylnovobiocic acid synthase (novL, cloL, K12709).
8-Demethylnovobiocic acid => Novobiocic acid. Reaction R10454: S-Adenosyl-L-methionine + 8-Demethylnovobiocic acid <=> S-Adenosyl-L-homocysteine + Novobiocic acid [EC 2.1.1.284]. Catalysed by 8-demethylnovobiocic acid C8-methyltransferase (novO, couO, K12705).
Novobiocic acid + dTDP-5-dimethyl-L-lyxose => Demethyldecarbamoylnovobiocin. Reaction R06770: Novobiocic acid + dTDP-5-dimethyl-L-lyxose <=> Demethyldecarbamoylnovobiocin + dTDP [EC 2.4.1.302]. Catalysed by L-demethylnoviosyl transferase (novM, cloM, K12711).
Demethyldecarbamoylnovobiocin => Decarbamoylnovobiocin. Reaction R06771: Demethyldecarbamoylnovobiocin + S-Adenosyl-L-methionine <=> Decarbamoylnovobiocin + S-Adenosyl-L-homocysteine [EC 2.1.1.285]. Catalysed by demethyldecarbamoylnovobiocin O-methyltransferase (novP, cloP, K12712).
Decarbamoylnovobiocin => Novobiocin. Reaction R06772: Decarbamoylnovobiocin + Carbamoyl phosphate <=> Novobiocin + Orthophosphate [EC 2.1.3.12]. Catalysed by decarbamoylnovobiocin carbamoyltransferase (novN, K12713).
Reaction R06762: 3-Dimethylallyl-4-hydroxyphenylpyruvate <=> 3-Dimethylallyl-4-hydroxybenzaldehyde.
Reaction R06763: 3-Dimethylallyl-4-hydroxybenzaldehyde <=> 3-Dimethylallyl-4-hydroxybenzoate.
Prephenate => 3-(4-Hydroxyphenyl)pyruvate. Reaction R01728: Prephenate + NAD+ <=> 3-(4-Hydroxyphenyl)pyruvate + CO2 + NADH + H+ [EC 1.3.1.12]. Catalysed by cyclohexadieny/prephenate dehydrogenase (tyrC, K00220); prephenate dehydrogenase (tyrA2, K04517); chorismate mutase / prephenate dehydrogenase (tyrA, K14187); cyclohexadieny/prephenate dehydrogenase / 3-phosphoshikimate 1-carboxyvinyltransferase (K24018). Genes: E. coli tyrA.
L-Proline => L-Prolyl-[pcp]. Reaction R06746: L-Proline + Peptidyl-carrier protein + ATP <=> L-Prolyl-[pcp] + AMP + Diphosphate [EC 6.2.1.53]. Catalysed by L-proline---[L-prolyl-carrier protein] ligase (cloN4, couN4, K12719); peptidyl carrier protein (cloN5, couN5, K12720).
L-Prolyl-[pcp] => Pyrrole-2-carbonyl-[pcp]. Reaction R06747: L-Prolyl-[pcp] + 2 Electron-transferring flavoprotein <=> Pyrrole-2-carbonyl-[pcp] + 2 Reduced electron-transferring flavoprotein [EC 1.3.8.14]. Catalysed by L-prolyl-[peptidyl-carrier protein] dehydrogenase (cloN3, couN3, K12721).
Pyrrole-2-carbonyl-[pcp] => Pyrrole-2-carbonyl-[pcp]. Reaction R06748: Pyrrole-2-carbonyl-[pcp] + Peptidyl-carrier protein <=> Pyrrole-2-carbonyl-[pcp] + Peptidyl-carrier protein. Catalysed by clorobiocin biosynthesis protein CloN2 (cloN2, K12723); clorobiocin biosynthesis protein CloN1 (cloN1, K17626).
L-Tyrosine => L-Tyrosyl-[pcp]. Reaction R06751: L-Tyrosine + Peptidyl-carrier protein + ATP <=> L-Tyrosyl-[pcp] + AMP + Diphosphate. Catalysed by novobiocin biosynthesis protein NovH (novH, K12701).
L-Tyrosyl-[pcp] => beta-Hydroxy-L-tyrosyl-[pcp]. Reaction R06752: L-Tyrosyl-[pcp] + Oxygen <=> beta-Hydroxy-L-tyrosyl-[pcp] + H2O. Catalysed by novobiocin biosynthesis protein NovI (novI, CYP163A, K12702).
Reaction R06753: beta-Hydroxy-L-tyrosyl-[pcp] <=> beta-Keto-L-tyrosyl-[pcp]. Catalysed by novobiocin biosynthesis protein NovJ (novJ, K12703); novobiocin biosynthesis protein NovK (novK, K12704).
Reaction R06764: beta-Keto-L-tyrosyl-[pcp] <=> 2-Hydroxy-beta-keto-L-tyrosyl-[pcp].
Reaction R06765: 2-Hydroxy-beta-keto-L-tyrosyl-[pcp] <=> 3-Amino-4,7-dihydroxycoumarin.
Reaction R06766: 3-Amino-4,7-dihydroxycoumarin <=> 3-Amino-4,7-dihydroxy-8-chlorocoumarin. Catalysed by clorobiocin biosynthesis protein Clo-hal (clohal, K12714).
3-Methylpyrrole-2,4-dicarboxylic acid + 3-Amino-4,7-dihydroxycoumarin => 5-[[(4,7-Dihydroxy-2-oxo-2H-1-benzopyran-3-yl)amino]carbonyl]-4-methyl-1H-pyrrole-3-carboxylate. Reaction R06777: 3-Methylpyrrole-2,4-dicarboxylic acid + 3-Amino-4,7-dihydroxycoumarin + ATP <=> 5-[[(4,7-Dihydroxy-2-oxo-2H-1-benzopyran-3-yl)amino]carbonyl]-4-methyl-1H-pyrrole-3-carboxylate + AMP + Diphosphate. Catalysed by 8-demethylnovobiocic acid synthase (novL, cloL, K12709).
5-[[(4,7-Dihydroxy-2-oxo-2H-1-benzopyran-3-yl)amino]carbonyl]-4-methyl-1H-pyrrole-3-carboxylate + 3-Amino-4,7-dihydroxycoumarin => Coumermic acid. Reaction R06778: 5-[[(4,7-Dihydroxy-2-oxo-2H-1-benzopyran-3-yl)amino]carbonyl]-4-methyl-1H-pyrrole-3-carboxylate + 3-Amino-4,7-dihydroxycoumarin + ATP + 2 S-Adenosyl-L-methionine <=> Coumermic acid + AMP + Diphosphate + 2 S-Adenosyl-L-homocysteine. Catalysed by 8-demethylnovobiocic acid C8-methyltransferase (novO, couO, K12705); 8-demethylnovobiocic acid synthase (novL, cloL, K12709).
Coumermic acid + dTDP-5-dimethyl-L-lyxose => Coumermycin D. Reaction R06767: Coumermic acid + 2 dTDP-5-dimethyl-L-lyxose + 2 S-Adenosyl-L-methionine <=> Coumermycin D + 2 dTDP + 2 S-Adenosyl-L-homocysteine. Catalysed by L-demethylnoviosyl transferase (novM, cloM, K12711); demethyldecarbamoylnovobiocin O-methyltransferase (novP, cloP, K12712).
Coumermycin D => Coumermycin A1. Reaction R06768: Coumermycin D + 2 Pyrrole-2-carbonyl-[pcp] <=> Coumermycin A1. Catalysed by clorobiocin/coumermycin A biosynthesis protein CloN6/CouN6 (cloN6, couN6, K12722); clorobiocin/coumermycin A biosynthesis protein CloN7/CouN7 (cloN7, couN7, K12724).
Reaction R06760: beta-Hydroxy-L-tyrosyl-[pcp] <=> 3-Dimethylallyl-beta-hydroxy-L-tyrosyl-[pcp].
Reaction R06761: 3-Dimethylallyl-beta-hydroxy-L-tyrosyl-[pcp] <=> 3-Dimethylallyl-4-hydroxybenzaldehyde.

Related pathways:
Arginine and proline metabolism (map00330)
Phenylalanine, tyrosine and tryptophan biosynthesis (map00400)
Polyketide sugar unit biosynthesis (map00523)

Cross-references:
GO: 0043642

References:
Pojer F et al. Molecular cloning and sequence analysis of the clorobiocin biosynthetic gene cluster: new insights into the biosynthesis of aminocoumarin antibiotics. Microbiology 148:3901-11 (2002) doi:10.1099/00221287-148-12-3901
Chen H and Walsh CT. Coumarin formation in novobiocin biosynthesis: beta-hydroxylation of the aminoacyl enzyme tyrosyl-S-NovH by a cytochrome P450 NovI. Chem Biol 8:301-12 (2001) doi:10.1016/S1074-5521(01)00009-6
Schmutz E et al. An unusual amide synthetase (CouL) from the coumermycin A1 biosynthetic gene cluster from Streptomyces rishiriensis DSM 40489. Eur J Biochem 270:4413-9 (2003) doi:10.1046/j.1432-1033.2003.03830.x
Xu H et al. CloN2, a novel acyltransferase involved in the attachment of the pyrrole-2-carboxyl moiety to the deoxysugar of clorobiocin. Microbiology 149:2183-91 (2003) doi:10.1099/mic.0.26314-0
Xu H et al. Genetic analysis of the biosynthesis of the pyrrole and carbamoyl moieties of coumermycin A1 and novobiocin. Mol Genet Genomics 268:387-96 (2002) doi:10.1007/s00438-002-0759-1
Freel Meyers CL et al. Characterization of NovP and NovN: completion of novobiocin biosynthesis by sequential tailoring of the noviosyl ring. Angew Chem Int Ed Engl 43:67-70 (2004) doi:10.1002/anie.200352626
Pojer F et al. CloR, a bifunctional non-heme iron oxygenase involved in clorobiocin biosynthesis. J Biol Chem 278:30661-8 (2003) doi:10.1074/jbc.M303190200
Li SM et al. Methyltransferase genes in Streptomyces rishiriensis: new coumermycin derivatives from gene-inactivation experiments. Microbiology 148:3317-26 (2002) doi:10.1099/00221287-148-10-3317
Pojer F et al. CloQ, a prenyltransferase involved in clorobiocin biosynthesis. Proc Natl Acad Sci U S A 100:2316-21 (2003) doi:10.1073/pnas.0337708100
PubMed ids linked to this entry: 11325587, 12368465, 12436260, 12480894, 12618544, 12777382, 12904558, 14622269, 14694473
